Curated chemical-gene interactions, Comparative Toxicogenomics Database
Organism: Homo sapiens

Interactions in context:
- rifamycin SV inhibits the reaction [SLCO1B3 protein results in increased import of the compound] (PMID 27450509)
- SLCO1B3 protein results in increased import of the compound (PMID 27450509)
- Tobacco Smoke Pollution inhibits the reaction [SLCO1B3 protein results in increased import of the compound] (PMID 27450509)

Compound: 8-sulfocholecystokinin octapeptide (MeSH C090019)
